C1y-C1y:C8y+*-*+O1a:C1y+O2x-C1y+O2x
KEGG reaction class RC00433 (atom-type changes at the reaction centre, the different atoms and the matched atoms)

Substrate-product pairs
D-Ribose 5-phosphate / Pseudouridine 5'-phosphate

Reactions
Uracil + D-Ribose 5-phosphate <=> Pseudouridine 5'-phosphate + H2O (R01055)

Orthologs
pseudouridylate synthase [EC:4.2.1.70] (K16329)
pseudouridylate synthase / pseudouridine kinase [EC:4.2.1.70 2.7.1.83] (K16330)
